# hypothetical protein (PA1227)

Organism: Pseudomonas aeruginosa PAO1
Location: Unknown
Specific function: transferase activity, transferring phosphorus-containing groups

## Gene Ontology
Function: transferase activity, transferring phosphorus-containing groups